Pathway figure: Mycobactin biosynthetic pathway: a promising novel therapeutic target to combat drug resistance in mycobacterial infection (created in BioRender. Agreement number: IF28OH9O0K, Rakshit, G. (2025) https://BioRender.com/f5i661h)
Paper: Advancements in the design and development of pyrazoline-based antimycobacterial agents: an update and future perspectives. Gourav Rakshit, et al. RSC Adv. 2025 Sep 1;15(38). PMC12401172, F26

Caption: The mycobactin biosynthetic pathway: a promising novel therapeutic target to combat drug resistance in mycobacterial infection (created in BioRender. Agreement number: IF28OH9O0K, Rakshit, G. (2025) https://BioRender.com/f5i661h)
